# GARP family transcription factor, GLK subfamily
KEGG ortholog K28172
Symbol: GLK, PRR2

## Functional classification
- KEGG Orthology (KO) > Brite Hierarchies > Protein families: genetic information processing > Transcription factors
- Transcription factors > Eukaryotic type > Helix-turn-helix > Tryptophan clusters Myb, Myb-like factors

## Genes in model organisms
- Arabidopsis thaliana (thale cress): GPRI1, APRR2, GLK2
- Oryza sativa japonica (Japanese rice): GLK2, GLK1

## References
- Tamai H et al. Arabidopsis GARP transcriptional activators interact with the Pro-rich activation domain shared by G-box-binding bZIP factors. Plant Cell Physiol 43:99-107 (2002) PMID:11828027
- Fitter DW et al. GLK gene pairs regulate chloroplast development in diverse plant species. Plant J 31:713-27 (2002) PMID:12220263
- Ohama N and Yanagisawa S. Role of GARP family transcription factors in the regulatory network for nitrogen and phosphorus acquisition. J Plant Res 137:331-341 (2024) PMID:38190030
